A biochemical reaction

## Equation
Pinocembrin + 2-Oxoglutarate + Oxygen <=> Pinobanksin + Succinate + CO2

## Compounds
- Oxygen (C00007, O2)
- CO2 (C00011, CO2)
- 2-Oxoglutarate (C00026, C5H6O5)
- Succinate (C00042, C4H6O4)
- Pinobanksin (C09826, C15H12O5)
- Pinocembrin (C09827, C15H12O4)

## Substrate-product pairs
- Pinobanksin / Pinocembrin (RC00230)

## Pathways
- Flavonoid biosynthesis (map00941)

Name of this reaction: flavanone,2-oxoglutarate:oxygen oxidoreductase (3-hydroxylating)
KEGG reaction R07993

## Enzymes
- flavanone 3-dioxygenase (EC 1.14.11.9)

## Orthologs
- naringenin 3-dioxygenase (F3H, K00475): Arabidopsis F3H
